ebelactone biosynthetic gene cluster from Kitasatospora aburaviensis (MIBiG BGC0001580)

Organism: Kitasatospora aburaviensis (NCBI taxon 67265)
Biosynthetic class: PKS
Locus: LT608336.1
Annotation: completeness unknown, quality questionable.

Compounds
- ebelactone: C20H34O4, 338.2457 Da; SMILES CC[C@@H](C)[C@H]([C@H](C)C(=O)[C@H](C)/C=C(\C)/C[C@H](C)[C@H]1[C@@H](C(=O)O1)C)O

Genes, in cluster order
- SCN11940.1: peptidoglycan binding protein
- SCN11941.1: putative peptidoglycan binding protein
- SCN11942.1: glycoside hydrolase
- SCN11943.1: esterase LipW. predicted role: biosynthetic, additional
- SCN11944.1: alkaline D-peptidase. predicted role: biosynthetic, additional
- SCN11945.1: hypothetical protein
- SCN11946.1: SAM-dependent methlyltransferase. predicted role: biosynthetic, additional
- SCN11947.1: 2-methylisoborneol synthase. predicted role: biosynthetic; domains Terpene_synth_C
- SCN11948.1: hypothetical protein
- SCN11949.1: ebeA-type I polyketide synthase KSQ-ATa-ACP. predicted role: biosynthetic; domain order PKS_KS(Hybrid-KS) - PKS_AT - ACP - PKS_Docking_Cterm
- SCN11950.1: EbeB-type I polyketide synthase. predicted role: biosynthetic; domain order PKS_Docking_Nterm - PKS_KS(Modular-KS) - PKS_AT - PKS_DH - PKS_ER - PKS_KR - PKS_PP - PKS_Docking_Cterm
- SCN11951.1: ebeC-type I polyketide synthase. predicted role: biosynthetic; domain order PKS_Docking_Nterm - PKS_KS(Modular-KS) - PKS_AT - PKS_KR - PKS_PP - PKS_KS(Modular-KS) - PKS_AT - PKS_KR - PKS_PP - PKS_Docking_Cterm
- SCN11952.1: ebeD-type I polyketide synthase. predicted role: biosynthetic; domain order PKS_Docking_Nterm - PKS_KS(Modular-KS) - PKS_AT - PKS_DH - PKS_KR - ACP - PKS_KS(Modular-KS) - PKS_AT - PKS_DH - PKS_ER - PKS_KR - PKS_PP - PKS_Docking_Cterm
- SCN11953.1: ebeE-type I polyketide synthase. predicted role: biosynthetic; domain order PKS_KS(Modular-KS) - PKS_AT - PKS_KR - PKS_PP - PKS_KS(Modular-KS)
- SCN11954.1: Orf1 putative non-ribosomal peptide synthetase. predicted role: biosynthetic, additional; domain order AMP-binding
- SCN11955.1: short-chain alcohol dehydrogenase. predicted role: biosynthetic, additional; domain order PKS_KR
- SCN11956.1: esterase
- SCN11957.1: hypothetical protein
- SCN11958.1: F420-dependent oxidoreductase. predicted role: biosynthetic, additional
- SCN11959.1: ATP/GTP-binding protein
- SCN11960.1: metalloprotease MEP1-like protein
- SCN11961.1: universal stress protein UspA
- SCN11962.1: cold-shock DNA-binding protein. predicted role: regulatory
- SCN11963.1: DNA glycosylase
- SCN11964.1: uridine kinase. EC 2.7.1.48
- SCN11965.1: hypothetical protein
- SCN11966.1: hypothetical protein
- SCN11967.1: putative serine phosphatase RsbU, regulator of sigma subunit. predicted role: other
- SCN11968.1: putative two-component system sensor kinase. predicted role: regulatory
- SCN11969.1: LuxR family transcriptional regulator. predicted role: regulatory
- SCN11970.1: AsnC family transcriptional regulator. predicted role: regulatory
- SCN11971.1: lysine exporter protein LysE
- SCN11972.1: putative transglycosylase
- SCN11973.1: ubiquinone biosynthesis methyltransferase UbiE. EC 2.1.1.-
- SCN11974.1: short-chain dehydrogenase/reductase SDR. predicted role: biosynthetic, additional; domain order PKS_KR
- SCN11975.1: putative ArsR family transcriptional regulator

References: PMID 27829923